Geranylgeranyldiphosphate biosynthesis II (plastidic)
Oryza sativa pathway, WikiPathways WP2211
Classified as: obsolete plant cell; diterpenoid biosynthetic pathway

In plants the geranyl-geranyl diphosphate (GGPP) as a precursor molecule that feeds in the biosynthesis of essential compounds such as chlorophylls, carotenoids, plastoquinones, growth hormone gibberellin and other secondary metabolites. Occurs in plastids.

Steps of the pathway:
- Delta3-isopentenyl-PP leads to [Methylerythritol phosphate pathway]
- Delta3-isopentenyl-PP + Dimethylallyl-PP leads to Geranyl-PP + Diphosphate (catalysed by EC:2.5.1.1 (Geranyl-diphosphate synthase))
- Geranyl-PP + Delta3-isopentenyl-PP leads to trans, trans-farnesyl diphosphate + Diphosphate (catalysed by EC:2.5.1.10 (Farnesyl pyrophosphate synthetase))
- trans, trans-farnesyl diphosphate + Delta3-isopentenyl-PP leads to Geranylgeranyl diphosphate + Diphosphate (catalysed by EC:2.5.1.29 (Geranylgeranyl pyrophosphate synthase))
- (LOC_Os08g09370, LOC_Os12g17320 (SPS3), LOC_Os06g46450 (SPS1), LOC_Os05g50550 (SPS2)) -- EC:2.5.1.1 (Geranyl-diphosphate synthase)
- (LOC_Os04g56230, LOC_Os01g50760 (FPPS), LOC_Os04g56210, LOC_Os01g50050) -- EC:2.5.1.10 (Farnesyl pyrophosphate synthetase)
- (LOC_Os09g33930, LOC_Os07g39270, LOC_Os01g53600, LOC_OS01G14630, LOC_Os02g44780) -- EC:2.5.1.29 (Geranylgeranyl pyrophosphate synthase)

Gene products (13): LOC_Os08g09370, LOC_Os09g33930, SPS3, LOC_Os07g39270, SPS1, SPS2, LOC_Os01g53600, LOC_OS01G14630, LOC_Os02g44780, LOC_Os04g56230, LOC_Os01g50760 (FPPS), LOC_Os04g56210, LOC_Os01g50050

Small molecules: Dimethylallyl-PP (CAS 358-71-4), Geranylgeranyl diphosphate (CHEBI:15831), Geranyl-PP (KEGG Compound C00341), Diphosphate (CAS 2466-09-3), Delta3-isopentenyl-PP (KEGG Compound C00129), trans, trans-farnesyl diphosphate (CAS 13058-04-3)

Linked pathways: Methylerythritol phosphate pathway
Notes on components:
- LOC_Os08g09370: polyprenyl synthetase, putative, expressed
- LOC_Os09g33930: farnesyltransferase/geranylgeranyltransferase type-1 subunitalpha, putative, expressed//farnesyltranstransferase
- LOC_Os12g17320 (SPS3): polyprenyl synthetase, putative, expressed
- LOC_Os07g39270: polyprenyl synthetase, putative, expressed//isoprenoid biosynthetic process//diterpene phytoalexin metabolic process//farnesyltranstransferase
- LOC_Os06g46450 (SPS1): polyprenyl synthetase, putative, expressed
- LOC_Os05g50550 (SPS2): polyprenyl synthetase, putative, expressed
- LOC_Os01g53600: farnesyltransferase subunit beta, putative, expressed//farnesyltranstransferase//protein farnesyltransferase
- LOC_OS01G14630: polyprenyl synthetase, putative, expressed//diterpene phytoalexin metabolic process
- LOC_Os02g44780: polyprenyl synthetase, putative, expressed//isoprenoid biosynthetic process//diterpene phytoalexin metabolic process//farnesyltranstransferase
- LOC_Os04g56230: TRAF-type zinc finger family protein
- LOC_Os01g50760 (FPPS): polyprenyl synthetase, putative, expressed
- LOC_Os04g56210: polyprenyl synthetase, putative, expressed
- LOC_Os01g50050: polyprenyl synthetase, putative, expressed
Literature for components:
- LOC_Os01g50760 (FPPS): PMID 9061016
References:
- Hayashi Y et al. (2008) Comparison of the enzymatic properties of ent-copalyl diphosphate synthases in the biosynthesis of phytoalexins and gibberellins in rice. Biosci Biotechnol Biochem. PMID 18256497
- Shimura K et al. (2007) Identification of a biosynthetic gene cluster in rice for momilactones. J Biol Chem. PMID 17872948
- Wickham KA et al. (1992) Biosynthesis of rice phytoalexins: identification of putative diterpene hydrocarbon precursors. Arch Biochem Biophys. PMID 1536568
- Nah J et al. (2001) Partial characterization of farnesyl and geranylgeranyl diphosphatases induced in rice seedlings by UV-C irradiation. Plant Cell Physiol. PMID 11522913
- Ohara K et al. (2006) Functional characterization of OsPPT1, which encodes p-hydroxybenzoate polyprenyltransferase involved in ubiquinone biosynthesis in Oryza sativa. Plant Cell Physiol. PMID 16501255
- Sanmiya K et al. (1999) Localization of farnesyl diphosphate synthase in chloroplasts. Plant Cell Physiol. PMID 10353221
- Sanmiya K et al. (1997) Cloning of a cDNA that encodes farnesyl diphosphate synthase and the blue-light-induced expression of the corresponding gene in the leaves of rice plants. Biochim Biophys Acta. PMID 9061016